ModelSEED biochemistry: EC 3.1.21

19 reactions.

DNA-With-Recognition-Site <=> Cleaved-DNA
  RXN0-2941.c, rxn26031; EC 3.1.21.-; MetaCyc RXN0-2941; not balanced as written (CPDFORMERROR)
DNA-With-Recognition-Site <=> DNA-Cleaved-Recognition-Site
  RXN0-2942.c, rxn26032; EC 3.1.21.-; MetaCyc RXN0-2942; not balanced as written (CPDFORMERROR)
H2O + DNA-With-Recognition-Site <=> DNA-Cleaved-Recognition-Site
  unnamed reaction, rxn43372; EC 3.1.21.-; MetaCyc RXN0-2942; not balanced as written (CPDFORMERROR)
Double-Stranded-DNAs <=> 5-phosphodinucleotides + 5-phosphooligonucleotides
  Escherichia coli endonuclease I, rxn17813; EC 3.1.21.1; MetaCyc 3.1.21.1-RXN; also called DNA depolymerase; DNA endonuclease; DNA nuclease; DNAase; not balanced as written (CPDFORMERROR)
Double-Stranded-DNAs <=> 5-phosphodinucleotides + 5-phosphooligonucleotides
  Escherichia coli endonuclease I, rxn17814; EC 3.1.21.1; MetaCyc 3.1.21.1-RXN; also called DNA depolymerase; DNA endonuclease; DNA nuclease; DNAase; not balanced as written (CPDFORMERROR); obsolete duplicate of rxn17813
AP-Site-Created <=> AP site removed from DNA
  endodeoxyribonuclease IV (phage T4-induced), rxn17815; EC 3.1.21.2; MetaCyc 3.1.21.2-RXN; also called DNA-adenine-transferase; E. coli endonuclease IV; Escherichia coli endonuclease II; deoxriboendonuclease (misleading); not balanced as written (CPDFORMERROR)
AP site on DNA created by glycosylase in repair process <=> AP site removed from DNA
  RXN0-2582.c, rxn26014; EC 3.1.21.2; MetaCyc RXN0-2582; not balanced as written (CPDFORMERROR)
H2O + Single-Stranded-DNAs <=> 5-phosphooligonucleotides
  unnamed reaction, rxn45605; EC 3.1.21.2; MetaCyc 3.1.21.2-RXN; not balanced as written (MI:H:-2/O:-1/R:-1|CI:-1)
ATP + DNA-N <=> ADP + Phosphate + Double-Stranded-DNA-with-terminal-PO4s
  type I restriction enzyme, rxn17816; EC 3.1.21.3; MetaCyc 3.1.21.3-RXN; also called ATP-dependent DNase; adenosine triphosphate-dependent deoxyribonuclease; deoxyribonuclease (ATP- and S-adenosyl-L-methionine-dependent); deoxyribonuclease (adenosine triphosphate-hydrolyzing); not balanced as written (MI:C:20/H:29/O:25/P:5/R:4|CI:-8)
H2O + ATP + DNA-N <=> ADP + Phosphate + Double-Stranded-DNA-with-terminal-PO4s
  unnamed reaction, rxn47916; EC 3.1.21.3; MetaCyc 3.1.21.3-RXN; not balanced as written (MI:C:20/H:27/O:24/P:5/R:4|CI:-8)
H2O + DNA-N <=> Double-Stranded-DNA-with-terminal-PO4s
  type II restriction enzyme, rxn17817; EC 3.1.21.4; MetaCyc 3.1.21.4-RXN, 3.1.21.5-RXN; also called type II site-specific deoxyribonuclease; not balanced as written (MI:C:20/H:26/O:23/P:5/R:4|CI:-7)
H2O + Double-Stranded-DNAs <=> 2 Double-Stranded-DNA-with-terminal-PO4s
  unnamed reaction, rxn42062; EC 3.1.21.4; MetaCyc 3.1.21.4-RXN; not balanced as written (MI:C:30/H:40/O:37/P:8/R:6|CI:-12)
H2O + Double-Stranded-DNAs <=> Double-Stranded-DNA-with-terminal-PO4s
  unnamed reaction, rxn47053; EC 3.1.21.5; MetaCyc 3.1.21.5-RXN; not balanced as written (MI:H:-2/O:-1/R:-2|CI:-2)
Double-Stranded-DNA-with-5-CC-3s <=> 5-phosphooligonucleotides
  Streptomyces glaucescens exocytoplasmic dodeoxyribonuclease, rxn17818; EC 3.1.21.6; MetaCyc 3.1.21.6-RXN; also called CC-preferring endodeoxyribonuclease; Streptomyces glaucescens dodeoxyribonuclease; not balanced as written (MI:C:-53/H:-65/N:-16/O:-43/P:-8/R:-6|CI:7)
H2O + Double-Stranded-DNA-with-5-CC-3s <=> 5-phosphooligonucleotides
  unnamed reaction, rxn43160; EC 3.1.21.6; MetaCyc 3.1.21.6-RXN; not balanced as written (MI:C:-53/H:-67/N:-16/O:-44/P:-8/R:-6|CI:7)
H2O + DNA-N <=> H+ + 3-Hydroxy-Terminated-DNAs + 5-Phospho-terminated-DNAs
  deoxyribonuclease V, rxn17819; EC 3.1.21.7; MetaCyc 3.1.21.7-RXN; also called DNase V; Escherichia coli endodeoxyribonuclease V; endodeoxyribonuclease V
H2O + DNA-containing-abasic-Sites <=> H+ + 2 Deoxy-Ribonucleoside-Monophosphates
  unnamed reaction, rxn46052; EC 3.1.21.7; MetaCyc 3.1.21.7-RXN; not balanced as written (MI:C:-5/H:-7/O:-9/P:-2/R:-2|CI:1)
H2O + DNA-Cytosines <=> Cleaved-DNA
  unnamed reaction, rxn40679; EC 3.1.21.8; MetaCyc RXN-15316; not balanced as written (CPDFORMERROR)
H2O + DNA-Cytosines <=> 3-Phospho-DNA + DNA-with-5-prime-deoxycytosine
  unnamed reaction, rxn43866; EC 3.1.21.9; MetaCyc RXN-15317; not balanced as written (CPDFORMERROR)